Reaction catalysed:
- L-cysteinyl-tRNA(Cys) + H2O = tRNA(Cys) + L-cysteine + H(+)
Rhea reactions: L-cysteinyl-tRNA(Cys) + H2O = tRNA(Cys) + L-cysteine + H(+) (RHEA:25334)

This is EC 3.6.1.n3, L-cysteinyl-tRNA(Cys) hydrolase.
Other names: Cys-tRNA(Cys) deacylase
Class: Hydrolases (EC 3.-.-.-) > Acting on acid anhydrides (EC 3.6.-.-) > In phosphorus-containing anhydrides (EC 3.6.1.-)
Comments:
- The enzyme from Escherichia coli also catalyzes the reaction of EC 3.6.1.n2.
